Alanine, aspartate and glutamate metabolism; rn00910 Nitrogen metabolism; rn01100 Metabolic pathways; rn01110 Biosynthesis of secondary metabolites; rn01120 Microbial metabolism in diverse environments in Acinetobacter baumannii ATCC 19606 = CIP 70.34 = JCM 6841
Subsystem of Curated model of A. baumannii ATCC 19606 (BioModels MODEL2406250008), a genome-scale metabolic model of Acinetobacter baumannii ATCC 19606 = CIP 70.34 = JCM 6841. It holds 1 reaction and 2 genes.

1. L-glutamate:NAD+ oxidoreductase (transaminating), EC 1.4.1.14
   2 L-Glutamate + NAD+ → L-Glutamine + 2-Oxoglutarate + NADH + H+  (cytoplasm)
   Genes: PROKKA_01458 and PROKKA_01459

Genes: PROKKA_01458, PROKKA_01459